Pathway: UMP biosynthesis via salvage pathway
Organism: Streptococcus pneumoniae (strain JJA)

Class: Pyrimidine metabolism

Sub-pathway: UMP from uridine
Step 1 of 1: Uridine kinase, gene udk (SPJ_1126), UniProt C1CEH1, EC 2.7.1.48
  uridine + ATP = UMP + ADP + H(+) [RHEA:16825]
  cytidine + ATP = CMP + ADP + H(+) [RHEA:24674]
  Location: Cytoplasm
  Evidence for the pathway: by sequence model
